ARG transport in an organism that the file does not name
Subsystem of Published model iAN840m, a genome-scale metabolic model of an organism that the file does not name. It holds 1 reaction and 1 gene.
The model file names no subsystems; reactions are grouped by the subsystem or pathway that their identifiers have in BiGG, VMH, KEGG or MetaCyc, so a group may be only a fragment of its pathway.

- L Arginine [extra_organism] + Ornithine_C5H13N2O2 [cytosol] ⇌ L Arginine [cytosol] + Ornithine_C5H13N2O2 [extra_organism]. arginine/ornithine_antiporter, encoded by potE3.